Tetrachlorodibenzodioxin (part 5 of 41)
Mus musculus, Comparative Toxicogenomics Database, MeSH D013749

- Slc46a1, Slco1a6, Sphk2, Srd5a2, Steap2, Steap3, Tdo2, Tgds, Thy1, Tm7sf2, Tmprss6, Ugcg, Uros (PMID 28213091)
- Aarsd1, Abhd4, Afg3l2, Aldh3b1, Amotl2, Anapc5, Arhgap45, Ass1, Atrx, Birc5, Casp3, Cavin1, Cdca8, Col8a1, Ctsj, Cyp1a2, Dcxr, Dlx5, Dmrt1, Dusp3, Dvl2, Dynlt2a1, Ei24, Eomes, Evc, Fars2, Fbxl20, Fbxl3, Fbxo3, Flii, Fos, Frrs1, Grn, Gtf3a, Haus7, Hk1, Ifit3, Ift27, Igfbp7, Itgb1, Lig1, Ltf, Maged2, Mfsd2a, Mre11a, Myo5b, Ncor2, Neurog2, Nt5dc2, Olfm1, Or5p57, Pip4k2c, Psap, Ptgfrn, Pth, Ptprd, Rab17, Rab27b, Racgap1, Rfc5, Rpl19, Rpl27, Rps6, Rrm1, S100a10, S100a4, Sco2, Seh1l, Serpinb1a, Shisa5, Slc43a1, Snd1, Snrpd2, Sorcs1, Sox9, Speg, Stmn1, Suv39h1, Timp3, Tk1, Tnc, Tpx2, Tuba1a, Tuba1c, Tubb5, Uba52, Ube2c, Vldlr (PMID 15034205)
- Adam11, Adck5, Arid3a, Arl4a, Atg16l2, Atp11a, mt-Atp6, B3gat3, Bche, C4b, Cadm4, Castor2, Ccl24, Ccl28, Ccnf, Cd4, Chchd7, Chrna2, Dleu2, Dll1, Dnaja1, Eci3, Fbxo6, Fhip1a, Fpgs, Gfod2, Gpd1, Grm8, Hao2, Hcrtr2, Inca1, Irf2bp2, Itga5, Lin7a, Litaf, Lmod3, Mad2l2, Malat1, Mapk15, Mif4gd, Moxd1, Mpc2, Mrap, Mup10, Mup-ps18, Mustn1, Nalf2, Nectin1, Nedd4l, Nfil3, Omd, P2ry1, Pard3b, Pnkp, Pnrc1, Psen2, Pygo1, Rarb, Rbpms, Rfx4, Rfxank, Rps2-ps10, Serpina1c, Sgsm1, Slc15a5, Slc16a1, Slc16a13, Slc35e3, Snora73b, Srgap3, St3gal6, Stx1b, Sult1c2, Sult2a7, Tab2, Tars1, Tecpr2, Tgoln1, Tjp3, Tlcd1, Tspan33, Tspo, Tymp, Usp6nl, Zbtb7c, Zfp983, Zmat1 (PMID 28922406)
- Aff3, Arnt2, Atf6b, Cdx4, Cers4, Creb1, Crebzf, Crx, Dmrta1, E2f3, E2f4, E2f7, Ebf1, Egr1, Esr2, Esrrg, Etv1, Etv2, Etv4, Evx1, Foxd3, Foxh1, Foxk2, Foxl1, Foxm1, Foxp1, Foxr2, Gabpa, Gatad1, Gmeb1, Hdac1, Hdx, Hes6, Hmga1, Hmgb1, Hnrnpab, Lef1, Lhx3, Lhx4, Msx3, Mycl, Myod1, Myrf, Neurod1, Neurog3, Nkx2-6, Nobox, Nr1i3, Olig2, Otx2, Pa2g4, Pax6, Pax8, Paxbp1, Phf5a, Pou2f2, Pou3f1, Pou4f2, Pou4f3, Pou5f1, Purb, Rarg, Runx1t1, Rxrg, Sebox, Sox4, T, Tbx22, Tcerg1, Tfam, Tfdp1, Tfe3, Trerf1, Trp73, Usf1, Zfp105, Zfp24, Zfp287, Zfp445, Zglp1, Zic2, Zic5, Zscan10 (PMID 24058054)
- Acsbg1, Ak9, Ankrd63, Odad2, Aspa, Bpifa1, Bpifb5, C1s2, Ccdc180, Ccdc81, Ccl21a, Cdc20b, Cfap45, Chst13, Cideb, Clec12a, Crisp1, Dcstamp, Dnah10, Dnajb13, Dynap, Fabp7, Fam47e, Gkn3, Htr7, Insl5, Klk13, Lin7b, Lrrc43, Or51f5, Or10j3b, Or10s1, Or2i1, Or52w1, Or5d46, Oxgr1, Pierce1, Pkib, Ppp3r2, Prg2, Prkag3, Prss56, Psapl1, Ptprcap, Qrfp, Rnf138rt1, Rsph4a, Samd13, Slc18a3, Slc30a3, Slc5a8, Tal2, Drc5, Tmem275, Tpsb2, Trpv1, Ttc16, Upk3a, Vsig2, Dnai3, Zfp474 (PMID 39401686)
- Aadac, Ablim3, Acsl4, Ahsg, Anpep, Baiap2l1, Bnip2, Calcrl, Ccni, Cd81, Cmtm8, Cyp2c70, Dcaf11, Degs1, Ern1, Fads2, Fgb, Fgg, Ghr, Gnmt, H2-Q10, Hsd17b10, Insig2, Ivns1abp, Kalrn, Klkb1, Kyat1, Kynu, Larp4b, Lasp1, Lbp, Lyst, Madd, Nipsnap3b, Ormdl3, Osbpl9, Pah, Parva, Plxna2, Pros1, Ranbp10, Rbpms2, Sc5d, Sec63, Sgpp1, Slc6a13, Slco1b2, Suox, Cdc50a, Unc119, Uox (PMID 18796159)
- Barx2, Ctcfl, Dach1, E2f8, Foxo1, Foxp2, Foxq1, Hivep2, Hnf1b, Hnf4g, Irf6, Kif12, Kif15, L3mbtl1, Mafg, Nfib, Npas3, Nr0b2, Nr1h5, Nr3c2, Patz1, Pitx3, Pknox2, Prox1, Rfx2, Sall2, Smad9, Sox12, Sox5, Tcf7l1, Tead1, Tead3, Tshz2, Zbtb16, Zbtb47, Zfhx4, Zfp276, Zfp354a, Zfp354c, Zfp454, Zfp467, Zfp612, Zfp972 (PMID 37172768)
- Ackr3, Adamts1, Atp1b1, Birc6, Bmp4, Boc, Casp8ap2, Cavin2, Clca2, Crybg1, Cul3, Epn2, Fam110c, Foxc1, Hmgn5, Id1, Id4, Ift74, Il6, Irs1, Lpar1, Mtss1, Nrep, Pdgfrb, Pdzrn3, Phip, Plod2, Rasl11b, Rgs4, Rnd3, Smc3, Synpo, Zfp395, Zfp503, Zfpm2 (PMID 18691609)
- Anks3, Atp6v0c-ps2, B4galt6, Cwc15, Dcst1, Eldr, Fignl2, Flicr, Fzd10os, H3c11, Hectd4, Hoxa7, Itgb1bp2, Izumo1r, Kbtbd6, Kdm5a, Mir6973b, Mir9-3hg, Ndufa12-ps, Nt5el, Or2y11, Or9g19, Pcdhb11, Pilrb1, Plekhm2, Rfwd3, Senp5, Sh3tc1, Sox2ot, Vmn2r100, Vmn2r25, Vmn2r-ps49, Ypel4, Zmpste24 (PMID 31961203)
- Btnl9, Capn8, Ces2c, Ces4a, Clpx, Cyp2d37-ps, Dab1, Exph5, Fyn, Gbp4, Hnmt, Hsd3b3, Hunk, Lgr5, Mr1, Mrtfb, Nxpe2, Or8b3b, P2ry4, Pklr, Plekhb2, Plk2, Rorc, Rprd1a, Rwdd3, Slc17a4, Slc22a13b, Top2a, Vamp5, Zmym6, Zmynd8 (PMID 25975270)
- Bcl11a, C1qa, Cbfa2t3, Ccl6, Ccnd1, Cd5l, Cfp, Cyp4f16, Ear2, Ffar2, Fgd2, Fscn1, Gpr35, H2-Ab1, Hba-a1, Hbb, Igh-VJ558, Igk-V8, Il13ra1, Lrrk1, Map3k11, Marcks, Plek, Plxnb2, Ppp1r14a, Ptpro, Rgs2, Sucnr1, Tgm2, Vcam1 (PMID 15652763)
- Aldh3a2, Arhgap8, Cacybp, Ctsl, Esm1, Exoc3, Flnb, Hspa9, Il7r, Itgb7, Klf2, Lgals3, Nsg2, Phc2, Pik3r3, Plcg2, Pou2af1, Pprc1, Pwp2, Rasgrp4, Slc35b4, Sox13, Thada, Tmem97, Tmprss4, Tsc22d1, Vim, Wdr12 (PMID 20159946)
- Abcg5, Abhd5, Ces1c, Ces1d, Ces1e, Ces1g, Ces2e, Chpt1, Elovl5, Fabp2, Fabp5, Fads3, G0s2, Kdsr, Lipa, Lmf1, Lrpap1, Mttp, Ptdss1, Scd3, Serpinf1, Soat2, Sqle (PMID 28238261)
- Acmsd, Alpk1, Cebpd, Cry1, Dsg1c, Erbb4, Fga, Gan, Ginm1, Gtf2a2, Hmcn1, Ildr2, Orm2, Pfkfb2, Rangrf, Rrp1b, Saa1, Slc41a2, Snhg1, Snord53, Tifa, Tmem87b, Zc3h13 (PMID 21889950)
- Acta2, Aldoa, Anxa1, Anxa3, Ccl9, Ccn4, Ccnd2, Cdkn1a, Cdo1, Col1a2, Fam162a, Fhl1, Fzd4, Gapdh, Gpi1, Ldha, Ldhb, Mt1, Mt2, Npr3, Pfkl, Pgk1, Thbd (PMID 15667827)
- Alx1, Ddx20, Ereg, Mir129-2, Mir135a-2, Mir183, Mir202, Mir203, Mir28a, Mir3102, Mir339, Mir34b, Mir34c, Mir466j, Mir669i, Mir672, Mir741, Mir743, Mir878, Mir92b, Mir93, Rap2b, Spaca6 (PMID 37854252)
- Alg2, Anks1, Ca3, Cyld, Dcps, Ddx17, Got1, Hcn3, Khdrbs1, Mfap4, Mmp23, Nop56, Pmp22, Polr2f, Rcor3, Slc36a2, Smarca2, Tkfc, Tmem135, Tor3a, Tpbpb, Tspo2 (PMID 15328365)
- Ccdc92, Ccr1, Cd70, Chrm4, Ckb, Cldn15, Dst, Eva1b, Fasl, Fscn2, Gnaz, H2-T13, Mok, Msrb3, P2ry13, Pkp2, Rai14, Sgms2, Spon1, Tmem40, Zfp957 (PMID 27913140)
- Afmid, Apoa5, Cabyr, Cdc20, Cnmd, Csad, Cyp4a14, Dbp, Erbin, Hamp2, Klf10, Klk1b4, Meg3, Nup188, Rgs5, Slc13a2, Ufm1, Upk3b, Vamp1, Wipi1 (PMID 16891777)
- Ces3a, Cmpk1, Mug2, Cyp4a10, Dmac2, Ebpl, Echs1, G6pc1, Hs3st3b1, Hsd3b5, Igfbp1, Inmt, Lpin1, Mat1a, Nat8f1, Rbbp7, Slc25a25, Tat, Tpst2, Uvrag (PMID 17949056)
- Abcc3, Angpt1, Bmp10, Ccna2, Ccne1, Cd36, Cdh13, Cma1, Col18a1, Col4a5, Cpa3, Gnai1, Kcna3, Kcna5, Mbl2, Myo10, Pcdh7, Slc22a5, Vegfa (PMID 16120747)
- Acsl3, C11ORF24, Caln1, Cd9, Cdc25b, Gba2, Gng11, Hyal2, Id3, Mcm3ap, Ociad1, Pcgf1, Plaur, Ptpra, S100a8, Sh3bgrl2, Slc12a7, Tulp2, Ubr2 (PMID 19684285)
- Col27a1, Creld2, Cxcl1, Cyp26b1, Foxa3, Ifi44, Isg15, Klhl24, Ms4a6d, Polr2k, Nfe2, Oasl2, Palld, Rab34, Rcan2, Scap, Tfrc, Txk, Wnt2 (PMID 23238561)
- Chia1, Cts7, G6pd2, Gmnn, Mbnl2, Med10, Mrpl41, Ndufb11, Nudt1, Nudt16l1, Pole4, Ppih, Psmg3, Ring1, Serp2, Sf3b5, Slc35b2, Tmem11 (PMID 25270620)
- Abcb1a, Adpgk, Ap2a1, Arsa, Ccl21b, Ccnl1, Cirbp, Edn1, Fancc, Flot1, Gli1, H1f2, Lpl, Mup3, Scg5, Sprr2d, Tjap1 (PMID 17942748)
- Angptl4, Apcdd1, Celf2, Dgat1, Dnajb9, Ephx2, Hp, Idh1, Igf1r, Igfbp3, Igfbp5, Mapk4, Nampt, Plin2, Ptp4a1, Timp1, Tob1 (PMID 16054899)
- Arl13b, Asnsd1, Calb1, Dgkg, Galntl6, Gpr155, Hmgb3, Idi1, Kif21a, Med13l, Or5d40, Pde4b, Pin1rt1, Ptch1, Ptpn13, Rln1, Slc35d1 (PMID 17337447)
- Ccnb2, Cd3d, Dnmt1, Fcna, Fgl1, Gk, Gtpbp6, Lcn2, Mcm2, Mcm6, Mcm7, Mtfmt, Mybl2, Rnmt, Rogdi, Sntg1, Stx12 (PMID 16611356)
- Adam12, Atp2b4, Cacna1e, Cacna1g, Ca2, Ccr3, Ccr9, Cyp24a1, Fech, Gc, Kcna2, Kcnj5, Mmp13, Slc26a7, Slc4a1 (PMID 29673856)
- Barx1, Bax, Dlx1, Fgfr2, Gdnf, Mme, Notch1, Prrx2, Ptch2, Robo1, Rxra, Rxrb, Sdc1, Tgfb1, Wnt5a (PMID 17586704)
- Adora1, Arhgap6, Cela1, Cp, Cyp46a1, Dio1, Efna1, Gnat1, Mmd2, Pttg1, Sds, Serpina10, Steap4, Vnn3 (PMID 18172886)
- Ak4, Alox12b, Bnip3, Dnajc3, Gabarapl1, Ppp1r15a, Rack1, Scpep1, Sel1l, Selenos, Smpd2, Stard5, Tyrobp (PMID 15251184)
- Alb, Anxa4, Banf1, Ccdc80, Dcn, Gcgr, Golga3, Lyzl1, Mrps24, Ppp2r5e, Snrk, Wdr45 (PMID 23994337)
- Atp5f1b, Atp5mg, Atp5pf, Atpaf2, Cox6a2, Ndufa5, Ndufa6, Ndufb6, Ndufv2, Uqcr10, Uqcrb, Uqcrq (PMID 20399798)
- Brd4, Mir103-1, Mir103-2, Mir19a, Mir27b, MIR29, Mir290a, Mir290b, Mir3107, Mir365-1, Mir365-2, Mir486 (PMID 37318321)
- Ccnb1, Ccne2, Cd24a, Cd28, Cdc6, Dntt, E2f6, Gas5, Gfi1, Ifng, Myb, Rag1 (PMID 16102516)
- Glo1, Hemgn, Mab21l2, Mid1, Msx1, Nkx2-2, Pitx2, Rspo2, Sfpq, Shox2, Sox11, Xlr3b (PMID 16922920)
- Abca7, Arfgap3, Ddx52, Fbxo28, Ltb4r1, Ovca2, Rad54l2, Rad9b, Thsd1, Vmn1r89, Zswim4 (PMID 24680724)
- Actb, Ccl2, Cfd, Fabp4, Ighg, Igk-V20, Jchain, Mcm5, Ptgis, Saa3, Xist (PMID 15591033)
- Apobec1, Cxcl12, Fads1, Glud1, Glul, Gpt, Hsd11b1, Lipc, Otc, Rbp1 (PMID 16960034)
- Qtman, Il1rn, Mylk, Otor, Pcsk6, Pde1a, Prkce, Sfrp2, Tbxas1, Vps13b (PMID 32553695)
- Aco1, Alad, Fxn, Gstz1, Hmbs, Ireb2, Ppox, Tfr2, Urod (PMID 18163543)
- Adarb1, Ahr, Cyp11b2, Hnrnph1, Msh3, Npm1, Rad51d, Tsnax, Zrsr2 (PMID 16962184)
- Auh, Ccr7, Cxcr4, Gramd2b, Hivep3, Myc, Pou2f1, Rab20, Ubtf (PMID 20819909)
- Bmp2, Bmp5, Cdh11, Col3a1, Col4a2, Ctsk, Dmp1, Sost, Vdr (PMID 24035824)
- Hoxa2, Hoxa4, Hoxa5, Hoxa9, Hoxc12, Hoxc6, Hoxd12, Hoxd8, Hoxd9 (PMID 19897914)
- Aacs, Acly, Bmal1, Clock, Gpam, Hmgcs1, Mvd, Srebf1 (PMID 18295293)
- Acox1, Adipor2, Enpep, Hbp1, Nfyb, Rngtt, Serpina12, Shroom2 (PMID 16214954)
- Agxt, Got2, Grhpr, Hoga1, Lrp1, Prodh2, Rgn, Zeb1 (PMID 27562557)
- Casp8, Hgf, Itgb3, Mmp2, Nme4, Pdgfb, Serpinb2, Vegfd (PMID 22666406)
- Cebpa, Cebpb, Egfr, Kras, Map2k6, Nfkb1, Nmt1, Sp1 (PMID 14708085)
- Actrt2, Bnip3l, Cd24a, Egf, Sfrp1, Zfp36l1, Zfp664 (PMID 19759094)
- CES3, Cyp3a13, Dao, Ntf3, Serpina7, Slc6a6, Srd5a1 (PMID 16984957)
- Cga, Fshb, Gh, Gnrhr, Hsd3b, Lhb, Prl (PMID 24793433)
- Cox6b2, Hmox1, Mt4, Slco1a1, Socs2, St3gal4, Sult3a1 (PMID 18372398)
- Abcc1, Hnf4a, Nr1h4, Nr5a2, Slc27a5, Slc51b (PMID 29452137)
- Apoa1, Fasn, Gas1, Gck, Gnpda1, Gpd2 (PMID 15800033)
- Bank1, Ddx54, Il17rd, Phlpp1, Ralgds, Ube2l6 (PMID 21212295)
- Bcl6, Ccl5, Cd86, Il2, Il5, Tnfsf4 (PMID 18684927)
- C3, Cited2, Cyp1b1, Ltbp1, Tgfbr3, Thbs1 (PMID 14728982)
- Acaca, Acsm1, Acsm2, Acsm4, Pnpla3 (PMID 22539624)
- Agt, Apaf1, Cfh, Gpcpd1, Rpl3 (PMID 23864506)
- Akr1c20, Hmgcr, Slc23a1, Smpd3, Srebf2 (PMID 20005886)
- Apob, Cyp8b1, Dgat2, Fabp1, Jun (PMID 21846477)
- Ccnd3, Cdk2, Lat, Tcf7, Tubb2b (PMID 21041162)
- Ch25h, Crabp2, Hba-x, Hoxd13, Mycn (PMID 17035482)
- C1qc, Gsn, Ide, Pgr (PMID 20044593)
- Hand1, Irx4, Myl2, Nppb (PMID 26139165)
- Abcb1b, Slc16a2, Ttr (PMID 24713691)
- Apcs, Jak2, Mup2 (PMID 22978700)
- Cat, Gpx1, Sod1 (PMID 18467041)
- Ccr2, Myh15, Myh7b (PMID 39270811)
- Cd74, H2-Aa, H2-DMb1 (PMID 26377647)
- Ibsp, Sod3, Sp7 (PMID 28836330)
- Ido2, Il17a, Tnfsf13 (PMID 21131560)
- Il3, Il4, Thbs3 (PMID 12167310)
- Myh6, Myh7, Nkx2-5 (PMID 20130022)
- Alpl, Phex (PMID 22749964)
- Bglap, Runx2 (PMID 19264158)
- CCL18, Il10 (PMID 23999131)
- Cdh1, Mir200a (PMID 24154488)
- mt-Co1, mt-Co2 (PMID 18172213)
- Cyp11a1, Lhcgr (PMID 15223135)
- Cyp19a1, Hsd17b1 (PMID 22889882)
- Eapp, Eif5 (PMID 29935226)
- Fmo4, Fmo5 (PMID 18765683)
- H19, Igf2 (PMID 14960483)
- Igf2r, Peg3 (PMID 23142538)
- Kcnj1, Slc12a1 (PMID 19782052)
- Mfap5, Ren1 (PMID 12151645)
- Nos1, Tubb3 (PMID 36782369)
- Per1, Per2 (PMID 16556773)
- Ror2, Wif1 (PMID 24928892)
- Rplp2, Tpt1 (PMID 20385220)
- Snapc2, Spock2 (PMID 16467188)
- Ugt2a3, Ugt2b1 (PMID 19144771)
- Aldh1a2 (PMID 21097750)
- Arnt (PMID 10048155)
- Asl (PMID 38013089)
- Awat1 (PMID 28973660)
- Ccl22 (PMID 21509788)
- Cd14 (PMID 11804338)
- Cflar (PMID 18334599)
- Cpt1a (PMID 27713108)
- Cyp3a11 (PMID 21851831)
- Foxa2 (PMID 24052564)
- Gstt1 (PMID 22496397)
- Hal (PMID 11906171)
- Hnrnpm (PMID 17998272)
- Igh (PMID 12628580)
- Ighm (PMID 29462421)
- Igk (PMID 18948302)
- Insr (PMID 20181658)
- Jup (PMID 23690540)
- Kiss1 (PMID 21167638)
- Lep (PMID 19063610)
- Mir101a (PMID 29043426)
- Pbsn (PMID 12215675)
- Pck1 (PMID 11882352)
- Pparg (PMID 12758056)
- Prdm1 (PMID 21296099)
- Psmb5 (PMID 16723119)
- Relb (PMID 17681673)
- Rip (PMID 14718646)
- Sftpa1 (PMID 19372248)
- Slc2a4 (PMID 16615095)
- Slc2a8 (PMID 17872374)
- Smoc2 (PMID 19146932)
- Trp53 (PMID 17943652)
- Wapl (PMID 15620708)

Tetrachlorodibenzodioxin results in increased expression of protein:
- Cpox, Cyb5a, Entpd2, H6pd, Rbp4, Tnxb (PMID 27105554)
- Arpc2, Atp5f1b, Dpysl3, Eno1, Sirt2 (PMID 29935226)
- Cd3e, Cd44, Il2ra, Tcra, Tcrb (PMID 14718643)
- Atf3, Jun, Smad2, Tgfb1 (PMID 18467041)
- Bax, Casp8, Casp9 (PMID 15972635)
- Ccr7, Cd40, Icam1 (PMID 20211938)
- Dct, Mitf, Tyrp1 (PMID 28029781)
- Slc40a1, Tfrc, Trf (PMID 28213091)
- Afp, Alb (PMID 28922406)
- Aox1, Aox3 (PMID 15664268)
- Casp3, Trp53 (PMID 33823233)
- Cdk2, Cdkn1b (PMID 10398686)
- Cntn2, Gabra6 (PMID 18227101)
- Csf2rb, Hrk (PMID 11879969)
- Ctsl, Ryr1 (PMID 18172213)
- Foxp3, Il17a (PMID 25716673)
- Ifng, Il10 (PMID 20728533)
- Igfbp6, Il5ra (PMID 11804338)
- Slc25a13, Slc25a15 (PMID 38013089)
- Snai1, Vim (PMID 24154488)
- Acox1 (PMID 10497882)
- Ager (PMID 32633565)
- Ahr (PMID 23997114)
- Ahrr (PMID 28836330)
- Cbl (PMID 39880321)
- Cd36 (PMID 36534932)
- Cd80 (PMID 21097750)
- Cd86 (PMID 17681673)
- Ctla4 (PMID 18684927)
- Cyp1a1 (PMID 10051580)
- Cyp1a2 (PMID 17997381)
- Cyp1b1 (PMID 10037446)
- Egfr (PMID 2305375)
- Ephx1 (PMID 2208584)
- Fas (PMID 15664267)
- Fasl (PMID 10527913)
- Fgf21 (PMID 24769090)
- Flg (PMID 12151643)
- Fos (PMID 9664232)
- Gapdh (PMID 19850099)
- Gpx3 (PMID 16682824)
- Gsta1 (PMID 22611038)
- Gstm1 (PMID 9443932)
- H2ax (PMID 21846477)
- Hmox1 (PMID 36245390)
- Hspa1b (PMID 15340226)
- Ido2 (PMID 23999131)
- Igfbp1 (PMID 18827440)
- Il1b (PMID 26862745)
- Nfkbia (PMID 18172886)
- Nherf1 (PMID 22434383)
- Nos2 (PMID 24194396)
- Nqo1 (PMID 19367690)
- Pcna (PMID 19555203)
- Pkm (PMID 27562557)
- Pla2g4a (PMID 32044341)
- Plin2 (PMID 29043426)
- Pomc (PMID 12520768)
- Ptgs2 (PMID 10607728)
- Rara (PMID 40024514)
- Scin (PMID 11883943)
- Serpinb2 (PMID 30339366)
- Serpine1 (PMID 12111005)
- Slc5a1 (PMID 15885268)
- Smad7 (PMID 33812962)
- Sncaip (PMID 28621812)
- Socs2 (PMID 15371557)
- Src (PMID 3380784)
- Stmn1 (PMID 20385220)
- Th (PMID 19500377)
- Tnf (PMID 20181658)
- Ube2l3 (PMID 26318284)
- Ugt1a1 (PMID 20194756)
- Vegfa (PMID 19182260)

Tetrachlorodibenzodioxin results in decreased expression of protein:
- Asl, Ass1, Cps1, Gls2, Glud1, Glul, Nags, Oat (PMID 38013089)
- Aco1, Hao1, Hp, Hpx, Ireb2 (PMID 28213091)
- Actb, G6pdx, Tubb2a (PMID 29935226)
- Actn1, Myh7, Tnni3 (PMID 21354282)
- Cd24a, Cd4, Cd8a (PMID 14718643)
- Cd47, Col12a1, Myh14 (PMID 27105554)
- Cebpa, Cebpb, Pparg (PMID 12758056)
- Egf, Tgfa, Tgfb1 (PMID 2260090)
- Fas, Itgal, Sell (PMID 15310856)
- Ifng, Il6, Tnf (PMID 21131560)
- Insr, Irs1, Srebf1 (PMID 20181658)
- Mki67, Pcna, Pou5f1 (PMID 32283119)
- Adipoq, Ppargc1a (PMID 32044341)
- Atg5, Becn1 (PMID 39401686)
- Ccna2, Ccnd1 (PMID 24013123)
- Cd5, Foxp3 (PMID 18684927)
- Cdh1, Csn2 (PMID 19490989)
- Igf1, Star (PMID 24793433)
- Ighm, Jchain (PMID 29462421)
- Il10, Itgax (PMID 17681673)
- Nkx2-5, Tnnt2 (PMID 20130022)
- Rplp2, Tpt1 (PMID 20385220)
- Slc2a1, Slc2a3 (PMID 17872374)
- Ahr (PMID 11158718)
- Alpl (PMID 28836330)
- Atoh8 (PMID 25703434)
- Cflar (PMID 18334599)
- Cyp11a1 (PMID 15223135)
- Esr1 (PMID 12612060)
- Gpt (PMID 15722456)
- Hmox1 (PMID 22579925)
- Hpgd (PMID 21653731)
- Il12b (PMID 32633565)
- Il5 (PMID 19041680)
- Ins1 (PMID 31776611)
- Mad2l1 (PMID 11479202)
- Nfkbib (PMID 18172213)
- Nos1 (PMID 36782369)
- Pck1 (PMID 27562557)
- Per1 (PMID 20106950)
- Rad54b (PMID 33823233)
- Slc2a4 (PMID 15050417)
- Smad2 (PMID 33812962)
- Stat5a (PMID 28922406)
- Tgfb2 (PMID 17056225)
- Th (PMID 19481886)

Tetrachlorodibenzodioxin results in increased activity of protein:
- Cebpb, Cebpd (PMID 14505802)
- Mmp2, Mmp9 (PMID 24154488)
- Ahr (PMID 11683414)
- Aldh3a1 (PMID 7828219)
- Aox1 (PMID 16292751)
- Casp3 (PMID 12962974)
- Casp7 (PMID 36782369)
- Casp8 (PMID 21846477)
- Cryz (PMID 15297030)
- Cyp1a1 (PMID 10072167)
- Cyp1a2 (PMID 10986007)
- CYP2B1 (PMID 18835339)
- Entpd2 (PMID 9624117)
- Gapdh (PMID 19850099)
- Gpd1 (PMID 10497882)
- Gpt (PMID 26862745)
- Gpx3 (PMID 16682824)
- Gsta1 (PMID 16243960)
- Mapk3 (PMID 10037446)
- Nfe2l2 (PMID 30114225)
- Nqo1 (PMID 15337587)
- Nr1i3 (PMID 30203046)
- Ptgs2 (PMID 18606429)
- Relb (PMID 21097750)
- Smad2 (PMID 18467041)
- Src (PMID 8937476)
- Th (PMID 19500377)
- Ugt1a6a (PMID 7955076)
- Xdh (PMID 11243847)

Tetrachlorodibenzodioxin results in increased methylation of gene:
- Anapc7, Bank1, Bcl7c, Cdh4, Crabp1, Ddx54, Glul, Grm2, Prickle2, Pwwp4b, Ralgds, Sgpp2, Spmap2, Taf4, Taf5l, Teddm1a, Tex264, Tpst2, Wscd1, Xlr5a, Xlr5c, Zfp128, Zscan22 (PMID 21212295)
- H19, Igf2 (PMID 14960483)
- Igf2r, Peg3 (PMID 23142538)

Tetrachlorodibenzodioxin results in decreased methylation of gene:
- Ap2a1, Atg7, Cldn18, Clic6, Clstn2, Ddx54, E2f8, Il3ra, Ino80b, Izumo1r, Krr1, Lima1, Lingo2, Mogs, Myof, Pdzd2, Pgm2, Prickle2, Six3, Th, Ubac2, Wbp1, Wscd1 (PMID 21212295)
- Cyp1a1 (PMID 2425809)

Tetrachlorodibenzodioxin results in decreased activity of protein:
- Egf, Fgf2, Igf1, Shh (PMID 20486776)
- Aco1, Urod (PMID 9443932)
- Cat, Gsr (PMID 19085997)
- Esr1, Esr2 (PMID 17991765)
- Nr3c1, Tat (PMID 1672475)
- Aco2 (PMID 11781075)
- Ada (PMID 7853360)
- Cdk2 (PMID 16636136)
- Ctnnb1 (PMID 24928892)
- Lpl (PMID 9414485)
- Nfkb1 (PMID 21097750)
- Stat5b (PMID 30114225)

Tetrachlorodibenzodioxin results in decreased expression of:
- Mir125b-1, Mir133b, Mir140, Mir15a, MIR199A, Mir19a, Mir210, Mir215, Mir23b, Mir34a, Mir34c, Mir383, Mirlet7d (PMID 39978740)
- Mir101a, Mir122 (PMID 21602190)
- Bglap (PMID 19367694)
- Itgal (PMID 17201180)
- Prkca (PMID 17943652)

Tetrachlorodibenzodioxin results in increased expression of:
- Mir141, Mir182, Mir183, Mir200a, Mir200b, Mir21a, Mir27a, Mir30a, Mir429, Mir99a (PMID 39978740)
- Cyp27b1, Fgf23 (PMID 19367694)
- Ahr (PMID 26215100)
- Cyp1a1 (PMID 21272611)
- Cyp1a2 (PMID 15722456)
- Cyp1b1 (PMID 24213002)
- Mmp13 (PMID 17003102)

Tetrachlorodibenzodioxin affects the expression of protein:
- Ahr, Bmal1, Per2 (PMID 21182907)
- Camk2d, Nsf, Tuba4a (PMID 24680724)
- Ces1g, Cyp1a1, Fmo3 (PMID 25703434)
- Acot2, Cox4i1 (PMID 27105554)
- Pou5f1, Sox2 (PMID 36029422)
- Ar (PMID 18972606)
- Gabra6 (PMID 18227101)
- Gstp1 (PMID 28922406)

Tetrachlorodibenzodioxin results in increased phosphorylation of protein:
- Akt2, Akt3, Mtor (PMID 39401686)
- Mapk1, Mapk3, Mapk8 (PMID 20181658)
- Gsk3b, Mapt (PMID 18996433)
- Akt1 (PMID 28302560)
- Arnt (PMID 17880909)
- Jun (PMID 12213569)
- Pla2g4a (PMID 30790002)
- Src (PMID 19782052)
- Stat4 (PMID 18684927)
- Trp53 (PMID 19085997)

Tetrachlorodibenzodioxin affects the localization of protein:
- Nfkb1, Rela (PMID 15972635)
- Ahr (PMID 10777561)
- Atp5f1a (PMID 21616089)
- Cdkn1b (PMID 20805476)
- Nqo1 (PMID 19367690)
- Raf1 (PMID 19555203)
- Rel (PMID 18172213)

Tetrachlorodibenzodioxin results in decreased secretion of protein:
- Bmp4, Wnt3a, Wnt5a (PMID 26572662)
- Ighm (PMID 30339366)

Tetrachlorodibenzodioxin results in increased secretion of protein:
- Il17a, Il22 (PMID 32911021)
- Inhba (PMID 26572662)
- Tnf (PMID 20181658)

Tetrachlorodibenzodioxin results in decreased phosphorylation of protein:
- Stat5a, Stat5b (PMID 19490989)
- Rb1 (PMID 24013123)

Tetrachlorodibenzodioxin results in increased localization of protein:
- Ahr (PMID 10037446)
- Arnt (PMID 14761680)

Tetrachlorodibenzodioxin results in decreased susceptibility to protein:
- Cd40lg (PMID 20702590)
- Fgf10 (PMID 19805408)

Tetrachlorodibenzodioxin results in increased expression of mRNA alternative form:
- Glis1, Pkm (PMID 26582802)

Tetrachlorodibenzodioxin affects the folding of protein:
- Ahr (PMID 12527811)

Tetrachlorodibenzodioxin analog results in increased activity of protein:
- Ahr (PMID 27020609)

Tetrachlorodibenzodioxin binds to protein:
- Ahr (PMID 11046109)

Tetrachlorodibenzodioxin results in increased degradation of:
- Ahr (PMID 21849270)

Tetrachlorodibenzodioxin results in increased degradation of protein:
- Ahr (PMID 10101030)

Tetrachlorodibenzodioxin results in increased degradation of protein mutant form:
- Ahr (PMID 12606767)

Tetrachlorodibenzodioxin results in increased ubiquitination of protein:
- Ahr (PMID 10722677)

Tetrachlorodibenzodioxin results in increased cleavage of protein:
- Bid (PMID 15972635)

Tetrachlorodibenzodioxin results in increased reduction of protein:
- Cycs (PMID 12049837)

Tetrachlorodibenzodioxin affects the folding of gene:
- Cyp1a1 (PMID 2573837)

Tetrachlorodibenzodioxin results in increased activity of mRNA:
- Cyp1a1 (PMID 17606337)

Tetrachlorodibenzodioxin affects the expression of mRNA alternative form:
- H2-T22 (PMID 39270811)

Tetrachlorodibenzodioxin results in decreased activity of:
- Itgal (PMID 17201180)

Tetrachlorodibenzodioxin results in increased expression of exon mutant form:
- Nfe2l2 (PMID 21846477)

Tetrachlorodibenzodioxin results in decreased localization of protein:
- Nkx2-5 (PMID 26139165)

Tetrachlorodibenzodioxin affects the activity of protein:
- Notch1 (PMID 25585350)

Tetrachlorodibenzodioxin results in decreased expression of protein alternative form:
- Pgr (PMID 17056225)

Tetrachlorodibenzodioxin results in increased expression of protein alternative form:
- Pkm (PMID 26582802)

Tetrachlorodibenzodioxin results in decreased expression of protein modified form:
- Smad2 (PMID 33812962)

Interactions in context:
- AHR protein affects the reaction [Tetrachlorodibenzodioxin results in decreased expression of AADAC mRNA] (PMID 22429928)
- [Tetrachlorodibenzodioxin co-treated with Ethinyl Estradiol] results in increased expression of AAMP mRNA (PMID 17942748)
- [Tetrachlorodibenzodioxin co-treated with Ethinyl Estradiol] results in increased expression of AARS1 mRNA (PMID 17942748)
- AHR protein inhibits the reaction [Tetrachlorodibenzodioxin results in decreased expression of AARSD1 mRNA] (PMID 15034205)
- [TIPARP gene mutant form results in increased susceptibility to Tetrachlorodibenzodioxin] which results in decreased expression of AASS mRNA (PMID 25975270)
- [Tetrachlorodibenzodioxin co-treated with Ethinyl Estradiol] results in increased expression of AATF mRNA (PMID 17942748)
- [Tetrachlorodibenzodioxin affects the methylation of ABAT intron] which results in decreased expression of ABAT mRNA (PMID 33017471, 33017471)
- [AHR gene mutant form affects the susceptibility to Tetrachlorodibenzodioxin] which results in increased expression of ABCA1 mRNA (PMID 29452137)
- [Tetrachlorodibenzodioxin co-treated with bisphenol A co-treated with 2,4,5,2',4',5'-hexachlorobiphenyl co-treated with Diethylhexyl Phthalate] promotes the reaction [Dietary Fats results in increased expression of ABCA1 mRNA] (PMID 23756648)
- [Tetrachlorodibenzodioxin co-treated with 2,4,5,2',4',5'-hexachlorobiphenyl co-treated with Diethylhexyl Phthalate co-treated with bisphenol A] results in increased expression of ABCA17 mRNA (PMID 28433925)
- [Tetrachlorodibenzodioxin co-treated with 2,4,5,2',4',5'-hexachlorobiphenyl co-treated with Diethylhexyl Phthalate co-treated with bisphenol A] results in decreased expression of ABCA2 mRNA (PMID 28433925)
- [Tetrachlorodibenzodioxin co-treated with 2,4,5,2',4',5'-hexachlorobiphenyl co-treated with Diethylhexyl Phthalate co-treated with bisphenol A] results in decreased expression of ABCA3 mRNA (PMID 28433925)
- [Tetrachlorodibenzodioxin co-treated with 2,4,5,2',4',5'-hexachlorobiphenyl co-treated with Diethylhexyl Phthalate co-treated with bisphenol A] results in increased expression of ABCA6 mRNA (PMID 28433925)
- [Tetrachlorodibenzodioxin co-treated with Ethinyl Estradiol] results in increased expression of ABCA6 mRNA (PMID 17942748)
- [Tetrachlorodibenzodioxin co-treated with 2,4,5,2',4',5'-hexachlorobiphenyl co-treated with Diethylhexyl Phthalate co-treated with bisphenol A] results in decreased expression of ABCA8B mRNA (PMID 28433925)
- [TIPARP gene mutant form results in increased susceptibility to Tetrachlorodibenzodioxin] which results in increased expression of ABCA8B mRNA (PMID 25975270)
- [Tetrachlorodibenzodioxin co-treated with Ethinyl Estradiol] results in increased expression of ABCB10 mRNA (PMID 17942748)
- [Tetrachlorodibenzodioxin co-treated with 2,4,5,2',4',5'-hexachlorobiphenyl co-treated with Diethylhexyl Phthalate co-treated with bisphenol A] results in decreased expression of ABCB11 mRNA (PMID 28433925)
- [Tetrachlorodibenzodioxin co-treated with Ethinyl Estradiol] results in increased expression of ABCB11 mRNA (PMID 17942748)
- [Tetrachlorodibenzodioxin affects the methylation of ABCB1A enhancer] which results in decreased expression of ABCB1A mRNA (PMID 33017471, 33017471)
- [Tetrachlorodibenzodioxin co-treated with 2,4,5,2',4',5'-hexachlorobiphenyl co-treated with Diethylhexyl Phthalate co-treated with bisphenol A] results in increased expression of ABCB1A mRNA (PMID 28433925)
- [Tetrachlorodibenzodioxin co-treated with Ethinyl Estradiol] results in decreased expression of ABCB1A mRNA (PMID 17942748)
- [Tetrachlorodibenzodioxin co-treated with 2,4,5,2',4',5'-hexachlorobiphenyl co-treated with Diethylhexyl Phthalate co-treated with bisphenol A] results in increased expression of ABCB1B mRNA (PMID 28433925)
- [TIPARP gene mutant form results in increased susceptibility to Tetrachlorodibenzodioxin] which results in increased expression of ABCB4 mRNA (PMID 25975270)
- AHR protein affects the reaction [Tetrachlorodibenzodioxin results in increased expression of ABCB6 mRNA] (PMID 22761424)
- Tetrachlorodibenzodioxin promotes the reaction [AHR protein binds to ABCB7 gene] (PMID 28213091)
- AHR gene mutant form inhibits the reaction [Tetrachlorodibenzodioxin results in decreased expression of ABCC1 mRNA] (PMID 29452137)
- [Tetrachlorodibenzodioxin co-treated with Ethinyl Estradiol] results in increased expression of ABCC1 mRNA (PMID 17942748)
- AHR gene mutant form inhibits the reaction [Tetrachlorodibenzodioxin results in increased expression of ABCC2 mRNA] (PMID 29452137)
- AHR protein affects the reaction [Tetrachlorodibenzodioxin results in increased expression of ABCC2 mRNA] (PMID 22496397)
- [Tetrachlorodibenzodioxin binds to AHR protein] which results in increased expression of ABCC2 mRNA (PMID 15833929)
- Tetrachlorodibenzodioxin promotes the reaction [1,4-bis(2-(3,5-dichloropyridyloxy))benzene results in increased expression of ABCC2 mRNA] (PMID 17627975)
- [1,4-bis(2-(3,5-dichloropyridyloxy))benzene co-treated with Tetrachlorodibenzodioxin] results in increased expression of ABCC3 mRNA (PMID 17627975)
- AHR protein affects the reaction [Tetrachlorodibenzodioxin results in increased expression of ABCC3 mRNA] (PMID 22496397)
- [Tetrachlorodibenzodioxin binds to AHR protein] which results in increased expression of ABCC3 mRNA (PMID 15833929)
- [Tetrachlorodibenzodioxin co-treated with 2,4,5,2',4',5'-hexachlorobiphenyl co-treated with Diethylhexyl Phthalate co-treated with bisphenol A] results in increased expression of ABCC3 mRNA (PMID 28433925)
- [Tetrachlorodibenzodioxin co-treated with Ethinyl Estradiol] results in increased expression of ABCC3 mRNA (PMID 17942748)
- [1,4-bis(2-(3,5-dichloropyridyloxy))benzene co-treated with Tetrachlorodibenzodioxin] results in increased expression of ABCC4 mRNA (PMID 17627975)
- AHR gene mutant form inhibits the reaction [Tetrachlorodibenzodioxin results in increased expression of ABCC4 mRNA] (PMID 29452137)
- [Tetrachlorodibenzodioxin co-treated with 2,4,5,2',4',5'-hexachlorobiphenyl co-treated with Diethylhexyl Phthalate co-treated with bisphenol A] results in increased expression of ABCC4 mRNA (PMID 28433925)
- Tetrachlorodibenzodioxin promotes the reaction [AHR protein binds to ABCC4 promoter] (PMID 19654925)
- [Tetrachlorodibenzodioxin results in increased activity of AHR protein] which results in increased expression of ABCC4 mRNA (PMID 22496397)
- [Tetrachlorodibenzodioxin binds to AHR protein] which results in increased expression of ABCC5 mRNA (PMID 15833929)
- [Tetrachlorodibenzodioxin co-treated with Ethinyl Estradiol] results in increased expression of ABCC5 mRNA (PMID 17942748)
- [AHR gene mutant form affects the susceptibility to Tetrachlorodibenzodioxin] which results in increased expression of ABCC6 mRNA (PMID 29452137)
- [Tetrachlorodibenzodioxin binds to AHR protein] which results in increased expression of ABCC6 mRNA (PMID 15833929)
- [Tetrachlorodibenzodioxin co-treated with 2,4,5,2',4',5'-hexachlorobiphenyl co-treated with Diethylhexyl Phthalate co-treated with bisphenol A] results in decreased expression of ABCC6 mRNA (PMID 28433925)
- Tetrachlorodibenzodioxin promotes the reaction [AHR protein binds to ABCD2 gene] (PMID 28213091)
- [TIPARP gene mutant form results in increased susceptibility to Tetrachlorodibenzodioxin] which results in increased expression of ABCD2 mRNA (PMID 25975270)
- AHR protein inhibits the reaction [Tetrachlorodibenzodioxin results in increased expression of ABCE1 mRNA] (PMID 15034205)
- [Tetrachlorodibenzodioxin co-treated with Ethinyl Estradiol] results in increased expression of ABCE1 mRNA (PMID 17942748)
- [Tetrachlorodibenzodioxin co-treated with Ethinyl Estradiol] results in increased expression of ABCF1 mRNA (PMID 17942748)
- [Tetrachlorodibenzodioxin co-treated with Ethinyl Estradiol] results in increased expression of ABCF2 mRNA (PMID 17942748)
- [Tetrachlorodibenzodioxin co-treated with Ethinyl Estradiol] results in increased expression of ABCF3 mRNA (PMID 17942748)
- [Tetrachlorodibenzodioxin affects the methylation of ABCG2 intron] which results in increased expression of ABCG2 mRNA (PMID 33017471, 33017471)
- [AHR gene mutant form affects the susceptibility to Tetrachlorodibenzodioxin] which results in increased expression of ABCG5 mRNA (PMID 29452137)
- AHR gene mutant form inhibits the reaction [Tetrachlorodibenzodioxin affects the expression of ABCG5 mRNA] (PMID 29452137)
